avenacin A-2 biosynthesis

Organisms with evidence: Avena strigosa
Source: PlantCyc 17.0

Steps:
1. des-acyl avenacin A + benzoyl-β-D-glucopyranose => avenacin A-2 + D-glucopyranose (EC 2.3.1; RXN-15389)
   enzyme: SCPL benzoyl-β-D-glucose desacyl avenacin A acyltransferase [Avena strigosa], encoded by G-18047; located in vacuole; evidence: PMID 19684243. Note: The gene (SAD7) encoding for a SCPL desacyl avenacin acyltransferase (SCPL1) has been identified through screening of fluorescence mutants of Avena strigosa. The sad7 mutants accumulate des-acyl avenacin A and N-methylanthraniloyl-β-D-glucopyranose indicating the blockage of the acylation reaction. SAD7 is part of the avenacin biosynthetic gene cluster, is a serine carboxypeptidase like (SCPL) protein and uses O-glucose ester as acyl donors. The heterodimeric protein is posttranslational processed and has been shown through mRNA in situ hybridization to be localized within the epidermal cells of the root tip, more specifically in the vacuole of those cells which is indicated by the corresponding signal peptide of the protein and antisera raised against SCPL1 [PMID 23532069, 19684243]. The molecular function as SCPL desacyl-avenacin A acyltransferase has been demonstrated by transient expression of the gene in leaves of Nicotiana benthamiana showing that SCPL1 accepted N-methylanthraniloyl-β-D-glucopyranose, benzoyl-β-D-glucopyranose and anthraniloyl-O-glucopyranose as acyl-donors catalyzing the acylation of des-acyl avenacin A and yielding avenacin A-1, avenacin A-2 and des-methyl avenacin A-1, respectively. SAD7 is also the acyltransferase which catalyzes the formation of avenacin B-1 and avenacin B-2.

Genes (1): G-18047

Identifier: PWY-7474
Pathway class: Triterpenoid Biosynthesis
Part of: superpathway of avenacin A biosynthesis
Linked pathways: des-acyl avenacin A -> avenacin A-1 biosynthesis; benzoyl-β-D-glucopyranose -> benzoyl-β-D-glucopyranose biosynthesis
Expected taxonomic range: Avena
References: PMID 16995908, 22639586, 21876149, 21443624, 10536024, 15148404, 20040536, 19684243

Summary:
Avenacins are triterpene glucosides which act as phytoalexins and allelopathic agents conferring resistance against soil-borne pathogens and influencing the development of close neighbors [PMID 10536024, 16995908]. The occurrence of the phytoalexic avenacins appears to be restricted to the genus Avena which is an expression of a highly specialized defense biochemistry. In general, triterpenes are valued compounds with a wide range of commercial applications and because of that in the focus of metabolic engineering. One of the major goals is to re-introduce lost traits of resistance into cultivated crops [PMID 22639586]. As a general rule genes in plant biochemical pathways, unlike bacterial biochemical pathways, have been regarded as unlinked. However, the avenacin biosynthesis appears to be carried out by an avenacin biosynthetic gene cluster which implies a high degree of coordination regarding avenacin synthesis, transport and sequestration, all of which must be precisely orchestrated in time and space between different cell organelles and compartments [PMID 21876149, 15148404, 21443624, 20040536]. Avenacin A-2 (this pathway) is another major form of avenacins found in the roots of the genus Avena which also harbors avenacin A-1 (see avenacin A-1 biosynthesis) and avenacin B-1 and avenacin B-2. In contrast to the N-methylanthranilate acylated avenacin A-1 the triterpenoid saponin avenacin A-2 is acylated with benzoate. The decisive step in the pathway of avenacin A-2 biosynthesis is the acylation of des-acyl avenacin A with benzoate which is provided through the acyl-donor benzoyl-β-D-glucopyranose (see benzoyl-β-D-glucopyranose biosynthesis). The catalyzing enzyme is a serine carboxypeptidase-like (SCPL) protein (SCPL1) encoded by SAD7, also a member of the avenacin genetic cluster, which can utilize N-methylanthraniloyl-β-D-glucopyranose (see avenacin A-1 biosynthesis), anthraniloyl-O-glucopyranose (see des-methyl avenacin A-1 biosynthesis) and benzoyl-β-D-glucopyranose (this pathway) as acyl-donor, in the latter case resulting in the formation of avenacin A-2 [PMID 19684243].
